# serine/threonine-protein kinase PRP4
KEGG ortholog K08827
Symbol: PRPF4B
EC: 2.7.11.1

## Functional classification
- KEGG Orthology (KO) > Brite Hierarchies > Protein families: metabolism > Protein kinases
- KEGG Orthology (KO) > Brite Hierarchies > Protein families: genetic information processing > Spliceosome
- Enzymes > 2. Transferases > 2.7  Transferring phosphorus-containing groups > 2.7.11  Protein-serine/threonine kinases > 2.7.11.1  non-specific serine/threonine protein kinase
- Protein kinases > Serine/threonine kinases: CMGC group > DYRK family [OT]
- Spliceosome > Other splicing related proteins > Spliceosome associated proteins (SAPs) > Other SAPs

## Genes in model organisms
- Homo sapiens (human): PRP4K
- Mus musculus (house mouse): Prpf4b
- Drosophila melanogaster (fruit fly): Prp4k
- Caenorhabditis elegans (nematode): prpf-4
- Arabidopsis thaliana (thale cress): AT1G13350, AT3G25840, AT3G53640
- Rattus norvegicus (rat): Prpf4b
- Danio rerio (zebrafish): prpf4ba, prpf4bb
- Schizosaccharomyces pombe (fission yeast): prp4
- Oryza sativa japonica (Japanese rice): 107278587, 4352925

## References
- Schneider M et al. Human PRP4 kinase is required for stable tri-snRNP association during spliceosomal B complex formation. Nat Struct Mol Biol 17:216-21 (2010) doi:10.1038/nsmb.1718
